CD180-CD19 activation of B-cells by LPS (Human)
Organism: Homo sapiens
Type: Gene Ontology causal activity model

Activities:
1. lipopolysaccharide immune receptor activity, enabled by CD180 [direct assay: PMID 12714520]
   input: CD19 [GO_REF:0000024]
   occurs in: plasma membrane [PMID 38897026]
   part of: B cell proliferation [GO_REF:0000024]
   small-molecule activator (+): lipopolysaccharide
   directly positively regulates (+) step 2 (CD19 coreceptor activity) [direct assay: PMID 12714520]

2. coreceptor activity, enabled by CD19 [direct assay: PMID 29523808]
   input: LYN [GO_REF:0000024]
   occurs in: plasma membrane [PMID 16672701]
   part of: B cell proliferation [GO_REF:0000024]
   directly positively regulates (+) step 3 (LYN protein tyrosine kinase activity) [direct assay: PMID :29523808]

3. protein tyrosine kinase activity, enabled by LYN [direct assay: PMID 11823534]
   input: VAV1 [GO_REF:0000024]
   occurs in: cytoplasm [GO_REF:0000024]
   part of: B cell proliferation [GO_REF:0000024]
   directly positively regulates (+) step 4 (VAV1 guanyl-nucleotide exchange factor activity) [direct assay: PMID 11823534]

4. guanyl-nucleotide exchange factor activity, enabled by VAV1 [direct assay: PMID 8990121]
   occurs in: cytoplasm [PMID 1311423]
   part of: B cell proliferation [GO_REF:0000024]

Gene products: CD180, CD19, LYN, VAV1